Tricarboxylic acid cycle in Oryza sativa subsp. japonica (Rice)

Class: Carbohydrate metabolism

Member: Succinate dehydrogenase subunit 3-1, mitochondrial, gene SDH3-1 (Os02g0121800), UniProt Q6ZH92
  Cofactors: heme
  Location: Mitochondrion inner membrane; Single-pass membrane protein
  Function: Membrane-anchoring subunit of succinate dehydrogenase (SDH).
  Evidence for the pathway: curator inference
Member: Succinate dehydrogenase subunit 3-2, mitochondrial, gene SDH3-2 (Os07g0521000), UniProt Q84VK7
  Cofactors: heme
  Location: Mitochondrion inner membrane; Single-pass membrane protein
  Function: Membrane-anchoring subunit of succinate dehydrogenase (SDH).
  Evidence for the pathway: curator inference
Member: Succinate dehydrogenase subunit 4, mitochondrial, gene SDH4 (Os01g0935900), UniProt Q942X4
  Cofactors: heme
  Location: Mitochondrion inner membrane; Single-pass membrane protein
  Function: Membrane-anchoring subunit of succinate dehydrogenase (SDH).
  Evidence for the pathway: curator inference
Member: Succinate dehydrogenase subunit 5, mitochondrial, gene SDH5 (Os04g0418000), UniProt Q0JDA2
  Location: Mitochondrion inner membrane; Peripheral membrane protein
  Evidence for the pathway: curator inference
Member: Succinate dehydrogenase subunit 6, mitochondrial, gene SDH6 (Os08g0112800), UniProt Q6ZCC4
  Location: Mitochondrion inner membrane; Peripheral membrane protein
  Evidence for the pathway: curator inference
Member: Succinate dehydrogenase subunit 7, mitochondrial, gene SDH7 (Os09g0382500), UniProt Q6H611
  Location: Mitochondrion inner membrane; Peripheral membrane protein
  Evidence for the pathway: curator inference
Member: Succinate dehydrogenase subunit 8A, mitochondrial, gene SDH8A (Os06g0124900), UniProt Q0DF13
  Location: Mitochondrion inner membrane; Peripheral membrane protein
  Evidence for the pathway: by similarity
Member: Succinate dehydrogenase subunit 8B, mitochondrial, gene SDH8B (Os06g0125132), UniProt Q5VS45
  Location: Mitochondrion inner membrane; Peripheral membrane protein
  Evidence for the pathway: by similarity

Sub-pathway: succinate from succinyl-CoA (ligase route)
Step 1 of 1: Succinate--CoA ligase [ADP-forming] subunit beta, mitochondrial, gene Os02g0621700, UniProt Q6K9N6, EC 6.2.1.5
  succinate + ATP + CoA = succinyl-CoA + ADP + phosphate [RHEA:17661]
  Cofactors: Mg(2+)
  Location: Mitochondrion
  Evidence for the pathway: by sequence model
Step 1 of 1: Succinate--CoA ligase [ADP-forming] subunit alpha, mitochondrial, gene Os07g0577700, UniProt Q6ZL94, EC 6.2.1.5
  succinate + ATP + CoA = succinyl-CoA + ADP + phosphate [RHEA:17661]
  Location: Mitochondrion
  Function: Succinyl-CoA synthetase functions in the citric acid cycle (TCA), coupling the hydrolysis of succinyl-CoA to the synthesis of ATP and thus represents the only step of substrate-level phosphorylation in the TCA. The alpha subunit of the enzyme binds the substrates coenzyme A and phosphate, while succinate binding and nucleotide specificity is provided by the beta subunit.
  Evidence for the pathway: by sequence model

Sub-pathway: fumarate from succinate (eukaryal route)
Step 1 of 1: Succinate dehydrogenase [ubiquinone] flavoprotein subunit, mitochondrial, gene SDH1 (Os07g0134800), UniProt Q6ZDY8, EC 1.3.5.1
  a quinone + succinate = fumarate + a quinol [RHEA:40523]
  Cofactors: FAD
  Location: Mitochondrion inner membrane; Peripheral membrane protein; Matrix side
  Evidence for the pathway: by similarity
Step 1 of 1: Succinate dehydrogenase [ubiquinone] iron-sulfur subunit 1, mitochondrial, gene SDH2-1 (Os08g0120000), UniProt Q9S827, EC 1.3.5.1
  a quinone + succinate = fumarate + a quinol [RHEA:40523]
  Cofactors: [2Fe-2S] cluster, [3Fe-4S] cluster, [4Fe-4S] cluster
  Location: Mitochondrion inner membrane; Peripheral membrane protein; Matrix side
  Evidence for the pathway: curator inference
Step 1 of 1: Succinate dehydrogenase [ubiquinone] iron-sulfur subunit 2, mitochondrial, gene SDH2-2 (Os09g0370300), UniProt Q6H4G3, EC 1.3.5.1
  a quinone + succinate = fumarate + a quinol [RHEA:40523]
  Cofactors: [2Fe-2S] cluster, [3Fe-4S] cluster, [4Fe-4S] cluster
  Location: Mitochondrion inner membrane; Peripheral membrane protein; Matrix side
  Evidence for the pathway: curator inference
